ESCRT-0 complex
Organism: Drosophila melanogaster
Complex Portal accession: CPX-2452

The ESCRT machinery, consisting of ESCRT-0 (this complex), -I (CPX-2457/CPX-2460), -II (CPX-2458), -III (CPX-2459) and -IV (VPS4-VTA1 complex, CPX-2462) has been implicated in membrane scission steps, transforming a single, continuous bilayer into two distinct bilayers, either from within the neck of a vesicle budding away from the cytoplasm or from within a membrane tubule, while segregating cargo throughout the process. ESCRT-0 binds to and clusters ubiquitinated cargo for delivery into multivesicular bodies, and recruits clathrin, ubiquitin ligases, and deubiquitinating enzymes. ESCRT-0 recruits ESCRT-I which engages ESCRT-II to nucleate ESCRT-III polymerization. VPS4-VTA1 complex, also known as ESCRT-IV, disassembles ESCRT-III to recycle its subunits. The ESCRT-III complex facilitates changes in membrane architecture by oligomerizing to form spiral, filament-like tubules, accumulation of which is associated with membrane constriction and fission. Disassembly of ESCRT-III by VPS4-VTA1 may be a required step for fission.

Gene Ontology: ESCRT-0 complex (GO:0033565); protein transport to vacuole involved in ubiquitin-dependent protein catabolic process via the multivesicular body sorting pathway (GO:0043328); multivesicular body assembly (GO:0036258); membrane fission (GO:0090148)

Components:
Hrs (Hepatocyte growth factor-regulated tyrosine kinase substrate, UniProt Q960X8)
Stam (UniProt Q9XTL2)

Evidence: biological system reconstruction evidence based on inference from background scientific knowledge used in manual assertion (ECO:0005547)
References: PMID 35563080, PMID 25486452